Reaction class: C2b-C2x:N2a+*-*+N1y:N1y-N2y; N1b-N1y:*-C2x:C1b+C8y-C1x+C8y; N1y-N2y:*-*:C1y+C2b+C8y-C1y+C2x+C8y
KEGG reaction class RC00688 (atom-type changes at the reaction centre, the different atoms and the matched atoms)

Substrate-product pairs:
* 5,10-Methenyltetrahydrofolate / 5-Formiminotetrahydrofolate

Reactions:
* 5-Formiminotetrahydrofolate + H+ <=> 5,10-Methenyltetrahydrofolate + Ammonia (R02302)

Pathways:
* One carbon pool by folate (rn00670)
* Metabolic pathways (rn01100)

Orthologs:
* formiminotetrahydrofolate cyclodeaminase [EC:4.3.1.4] (K01746)
* glutamate formiminotransferase / formiminotetrahydrofolate cyclodeaminase [EC:2.1.2.5 4.3.1.4] (K13990)
